2,2-dihydroxyspirilloxanthin (cpd35721) in ModelSEED biochemistry

formula C42H60O4, charge 0, mass 628.934; SMILES COC(C)(C)C/C=C/C(C)=C/C=C/C(C)=C/C=C/C(C)=C/C=C/C=C(C)/C=C/C=C(C)/C=C/C=C(C)/C=C/C(O)(O)C(C)(C)OC; InChIKey XUYXCIAFJRLHMN-GWSMOWMWSA-N

Synonyms: (3E,3'E)-1,1'-dimethoxy-3,3',4,4'-tetradehydro-1,1',2,2'-tetrahydro-psi,psi-caroten-2,2-diol; spirilloxanthin-2,2-diol

MetaCyc CPD-16862; ChEBI 91228

Formed in:
- O2 + 2 H+ + 2 Reduced-ferredoxins + 2-hydroxyspirilloxanthin <=> H2O + 2 Oxidized-ferredoxins + 2,2-dihydroxyspirilloxanthin (rxn43574)
- O2 + 2 H+ + 2-hydroxyspirilloxanthin + 2 reduced [2Fe-2S]-[ferredoxin] <=> H2O + 2,2-dihydroxyspirilloxanthin + 2 oxidized [2Fe-2S]-[ferredoxin] (rxn52795)
Consumed in:
- 2,2-dihydroxyspirilloxanthin => H2O + 2-Ketospirilloxanthin (rxn42965)